Neurodevelopmental disorder with intracranial hemorrhage, seizures, and spasticity
KEGG disease H02988
Category: Congenital malformation

Neurodevelopmental disorder with intracranial hemorrhage, seizures, and spasticity (NEDIHSS) is an autosomal recessive disorder characterized by profound global developmental delay, severe intellectual disability, epilepsy, absent or severely delayed speech, varying degrees of spasticity, ventriculomegaly, and intracranial hemorrhage (ICH)/cerebral calcification. NEDIHSS is caused by mutations in the ESAM gene, which encodes an endothelial cell adhesion molecule.

Genes:
  ESAM (endothelial cell adhesion molecule)

Pathways:
  IGSF CAM signaling (hsa04517)

Networks:
  IgSF CAM signaling (nt06546)

Classification:
  Human diseases in ICD-11 classification > 20 Developmental anomalies > LD90  Conditions with disorders of intellectual development as a relevant clinical feature
  Pathway-based classification of diseases > Cellular processes > nt06546  IgSF CAM signaling

Cross-references:
  ICD-11: LD90.Y
  OMIM: 620371

References:
  Lecca M et al. Bi-allelic variants in the ESAM tight-junction gene cause a neurodevelopmental disorder associated with fetal intracranial hemorrhage. Am J Hum Genet 110:681-690 (2023) doi:10.1016/j.ajhg.2023.03.005
